Caption: Following synthesis through the activity of dihydrofolate reductase (DHFR, encoded by the bifunctional DHFR-TS) or pteridine reductase 1 (PTR1), tetrahydrofolate (THF) can enter C1 metabolic pathways by direct formylation in an ATP-dependent reaction by formate-tetrahydrofolate ligase (FTL, LmjF30.2600). Alternatively, THF is converted into 5,10-methylene-tetrahydrofolate (5,10-CH2-THF) through the activity of serine hydroxymethyltransferase (SHMT). 10-CHO-THF can be generated in two steps from 5,10-methylene-tetrahydrofolate (5,10-CH2-THF), through oxidation to 5,10-methenyl-tetrahydrofolate (5,10-CH=THF) by a NADP+-dependent methylenetetrahydrofolate dehydrogenase (DH, LmjF26.0320), and hydrolysis to 10-CHO-THF by methenyltetrahydrofolate cyclohydrolase (CH, LmjF26.0320). In L. major the DH and CH activities are contained in the single bifunctional protein DHCH1, which like FTL is localized exclusively to the cytosol (). While 10-CHO-THF is used in the de novo purine synthetic pathway in many organisms, this pathway is absent in Leishmania and many parasitic protozoans (). Current data suggest 10-CHO-THF may be utilized in the mitochondrion for methionyl-tRNA formylation, the only unique function thus far uncovered by genomic and metabolic studies in Leishmania.
Paper: Methylene tetrahydrofolate dehydrogenase/cyclohydrolase and the synthesis of 10-CHO-THF are essential in Leishmania major. Silvane M. F. Murta, et al. Mol Microbiol. ;71(6):1386-1401. PMC2692627, F1
Pathway figure: Methylene tetrahydrofolate dehydrogenase/cyclohydrolase and the synthesis of 10-CHO-THF are essential in Leishmania major
